LINC02493 (Homo sapiens): relations recorded in Comparative Toxicogenomics Database

LINC02493 is affected by avobenzone [PMID 31016361].